MNXR146301: R02904

Reaction: 11-cis-retinal = Rhodopsin
Not balanced or not checked.
Compounds:
- 11-cis-retinal (MNXM1364166; chebi:16066), C20H28O, charge 0, SMILES CC1=C(/C=C/C(C)=C/C=C\C(C)=C\C=O)C(C)(C)CCC1
- Rhodopsin (MNXM734358; seedM:cpd11750), C20H28*, charge 0, SMILES [*]=C/C=C(C)/C=C\C=C(C)\C=C\C1=C(C)CCCC1(C)C

The same reaction in each source database:
- ModelSEED rxn06275 (R02904): Rhodopsin = 11-cis-Retinal
